Pathway: L-kynurenine degradation
Organism: Lodderomyces elongisporus (strain ATCC 11503 / CBS 2605 / JCM 1781 / NBRC 1676 / NRRL YB-4239) (Yeast) (Saccharomyces elongisporus)

Class: Amino-acid degradation

Sub-pathway: L-alanine and anthranilate from L-kynurenine
Step 1 of 1: Kynureninase, gene BNA5, UniProt A5DTF4, EC 3.7.1.3
  L-kynurenine + H2O = anthranilate + L-alanine + H(+) [RHEA:16813]
  3-hydroxy-L-kynurenine + H2O = 3-hydroxyanthranilate + L-alanine + H(+) [RHEA:25143]
  Cofactors: pyridoxal 5'-phosphate
  Location: Cytoplasm
  Function: Catalyzes the cleavage of L-kynurenine (L-Kyn) and L-3-hydroxykynurenine (L-3OHKyn) into anthranilic acid (AA) and 3-hydroxyanthranilic acid (3-OHAA), respectively.
  Evidence for the pathway: by sequence model
